Pathway figure: Advances in Key Drug Target Identification and New Drug Development for Tuberculosis
Paper: Advances in Key Drug Target Identification and New Drug Development for Tuberculosis. Jie Mi, et al. Biomed Res Int. 2022;2022:5099312. PMC8896939, F3
Candidate Homo sapiens genes, from OCR of the figure and alias matching: PAEP, PREP, PTPN22, LNCAROD, ATP8A2, WDTC1, DHPS, PIEZO1, DECR1, SHPK

Caption: The shikimate pathway of Mycobacterium tuberculosis.
